AIM34 (SGD:S000004605)
GO-CAM causal activity model. Organism: Saccharomyces cerevisiae S288C.

Annotated activities:
- AIM34 has no recorded biological process [no data found: GO_REF:0000015]
- AIM34 has no recorded molecular function [no data found: GO_REF:0000015]
Other statements:
- AIM34 (located in mitochondrion) [high throughput direct assay: PMID 14562095]